Ortholog: adenylate cyclase 2
KEGG ortholog K08042
Symbol: ADCY2
EC: 4.6.1.1

Reactions catalysed:
ATP <=> 3',5'-Cyclic AMP + Diphosphate (R00089)
GTP <=> 3',5'-Cyclic GMP + Diphosphate (R00434)

Pathways:
Purine metabolism (map00230)
Metabolic pathways (map01100)
Endocrine resistance (map01522)
Rap1 signaling pathway (map04015)
Calcium signaling pathway (map04020)
cGMP-PKG signaling pathway (map04022)
cAMP signaling pathway (map04024)
Chemokine signaling pathway (map04062)
Phospholipase D signaling pathway (map04072)
Hormone signaling (map04081)
Neuroactive ligand signaling (map04082)
Oocyte meiosis (map04114)
Longevity regulating pathway (map04211)
Longevity regulating pathway - multiple species (map04213)
Adrenergic signaling in cardiomyocytes (map04261)
Vascular smooth muscle contraction (map04270)
Apelin signaling pathway (map04371)
Gap junction (map04540)
Platelet activation (map04611)
Circadian entrainment (map04713)
Thermogenesis (map04714)
Retrograde endocannabinoid signaling (map04723)
Glutamatergic synapse (map04724)
Cholinergic synapse (map04725)
GABAergic synapse (map04727)
Inflammatory mediator regulation of TRP channels (map04750)
map04900 (map04900)
Insulin secretion (map04911)
GnRH signaling pathway (map04912)
Ovarian steroidogenesis (map04913)
Progesterone-mediated oocyte maturation (map04914)
Estrogen signaling pathway (map04915)
Melanogenesis (map04916)
Thyroid hormone synthesis (map04918)
Oxytocin signaling pathway (map04921)
Glucagon signaling pathway (map04922)
Regulation of lipolysis in adipocytes (map04923)
Aldosterone synthesis and secretion (map04925)
Relaxin signaling pathway (map04926)
Cortisol synthesis and secretion (map04927)
Parathyroid hormone synthesis, secretion and action (map04928)
Cushing syndrome (map04934)
Growth hormone synthesis, secretion and action (map04935)
Salivary secretion (map04970)
Gastric acid secretion (map04971)
Pancreatic secretion (map04972)
Bile secretion (map04976)
Morphine addiction (map05032)
Human cytomegalovirus infection (map05163)
Human T-cell leukemia virus 1 infection (map05166)
Pathways in cancer (map05200)
Chemical carcinogenesis - receptor activation (map05207)
Dilated cardiomyopathy (map05414)

Functional classification:
Enzymes > 4. Lyases > 4.6  Phosphorus-oxygen lyases > 4.6.1  Phosphorus-oxygen lyases (only sub-subclass identified to date) > 4.6.1.1  adenylate cyclase

Genes in model organisms:
Homo sapiens (human): ADCY2
Mus musculus (house mouse): Adcy2
Drosophila melanogaster (fruit fly): Ac76E
Rattus norvegicus (rat): Adcy2
Danio rerio (zebrafish): adcy2b, adcy2a

Cross-references:
GO: 0004016

References:
Stengel D et al. Different chromosomal localization of two adenylyl cyclase genes expressed in human brain. Hum Genet 90:126-30 (1992) PMID:1427768
Hardin M et al. CHRNA3/5, IREB2, and ADCY2 are associated with severe chronic obstructive pulmonary disease in Poland. Am J Respir Cell Mol Biol 47:203-8 (2012) doi:10.1165/rcmb.2012-0011OC
